HGF Signaling in Keratinocytes (SBML model, repository KevinJChen/cellcollective) (part 1 of 2)

Publication: PMID 22962472

Compartments: extracellular; cytosol

Species
- HGF [extracellular]: symbol S_7; fixed
- PTEN [extracellular]: symbol S_14; fixed
- DUSP1 [extracellular]: symbol S_39; fixed
- EGF [extracellular]: symbol S_41; fixed
- AKAP12 [extracellular]: symbol S_50; fixed
- PAI-1 [extracellular]: symbol S_67; fixed
- Mekk4 [cytosol]: symbol S_1; initial 0; levels 0-1. Mitogen-activated protein kinase kinase kinase 4 Uniprot ID: Q9Y6R4 Gene Name: MAP3K4
- ECM [cytosol]: symbol S_2; initial 0; levels 0-1. Extracellular matrix protein 1 [Homo sapiens (human)]
- PTGS2 [cytosol]: symbol S_3; initial 0; levels 0-1. Prostaglandin-endoperoxide synthase 2 (prostaglandin G/H synthase and cyclooxygenase) [Homo sapiens (human)]
- EGFR [cytosol]: symbol S_4; initial 0; levels 0-1. EGFR_PM is ON when EGF AND (PKC is OFF), unless ({EGF AND Cbl} are ON} AND PKC is OFF). Independently of that, EGFR_PM can also be ON if (PKC AND Ca) are ON AND (alpha-q_R OR alpha-i_R OR alpha-12_13_R) are ON. PTP1b is a negative regulator, but because it is more involved in the recycling endosome (not included in our network), it will fall out of logic {[30], [3], Bourdeau}.\n\n==[[EGFR_PM]]==\n=
- IP3 [cytosol]: symbol S_5; initial 0; levels 0-1. There are three forms of IP3: Inositol-trisphosphate 3-kinase A, UniProt ID: P23677 (activated by calmodulin [3]). Inositol-trisphosphate 3-kinase B,
- MLK3 [cytosol]: symbol S_6; initial 0; levels 0-1. Mitogen-activated protein kinase kinase kinase 11 UniProt ID: Q16584
- IL8 [cytosol]: symbol S_8; initial 0; levels 0-1. Interleukin 8 [Homo sapiens (human)] UniProt
- Cdc42_Rac1 [cytosol]: symbol S_9; initial 0; levels 0-1. Cell division cycle 42 [Homo sapiens (human)]
- RSK [cytosol]: symbol S_10; initial 0; levels 0-1. Ribosomal protein S6 kinase, 90kDa, polypeptide 1 [Homosapiens (human)]
- Mkk4 [cytosol]: symbol S_11; initial 0; levels 0-1. Dual specificity mitogen-activated protein kinase kinase 4 UniProt ID: P45985
- Grb2 [cytosol]: symbol S_12; initial 0; levels 0-1. Growth factor receptor-bound protein 2 Uniprot Accession ID: Q60631
- PKC [cytosol]: symbol S_13; initial 0; levels 0-1. The protein kinase c family consists of 15 isozymes in humans [49]. Protein Kinase C alpha Uniprot ID: P17252 Gene Name: PRKCA Gene ID:5578
- Mekk1 [cytosol]: symbol S_15; initial 0; levels 0-1. Mitogen-activated protein kinase kinase kinase 1 UniProt ID: Q13233
- Fak [cytosol]: symbol S_16; initial 0; levels 0-1. Protein tyrosine kinase 2 [Homo sapiens (human)]
- Integrins [cytosol]: symbol S_17; initial 0; levels 0-1. Integrin, alpha 5(fibronectin re
- PLC_g [cytosol]: symbol S_18; initial 0; levels 0-1. Phospholipase C, gamma 1 (PLCG1) UniProt Accession ID: P19174 Gene Name: PLCG1 NCBI Gene ID: 5535
- HBEGF [cytosol]: symbol S_19; initial 0; levels 0-1. Heparin-binding EGF-like growth factor UniProt ID: Q99075 Gene Name: HBEGF NCBI Gene ID: 1839
- CTGF [cytosol]: symbol S_20; initial 0; levels 0-1. Connective tissue growth factor [Homo sapiens(human)]
- CREB [cytosol]: symbol S_21; initial 0; levels 0-1. cAMP responsive element binding protein 1 Cyclic AMP-responsive element-binding protein 1 UniProt ID: P16220 Gene Name: CREB1
- STAT3 [cytosol]: symbol S_22; initial 0; levels 0-1. signal transducer and activator of transcription 3 (acute-phase response factor) (STAT3) UniProt Accession ID: P40763 Gene Name: STAT3 Gene ID: 6774 signal tra
- Plasmin [cytosol]: symbol S_23; initial 0; levels 0-1. Plasminogen [Homo sapiens(human)]
- DAG [cytosol]: symbol S_24; initial 0; levels 0-1. Diacylglycerol PubChem ID: 6026790
- Proliferation [cytosol]: symbol S_25; initial 0; levels 0-1. Indication of cellular proliferation activities.
- PAK2 [cytosol]: symbol S_26; initial 0; levels 0-1. p21 protein (Cdc42/Rac)-activated kinase 2 [Homo sapiens(human)]
- CDK2 [cytosol]: symbol S_27; initial 0; levels 0-1. Cyclin-dependent kinase 2 [Homo sapiens(human)]
- PAK3 [cytosol]: symbol S_28; initial 0; levels 0-1. p21 protein (Cdc42/Rac)-activated kinase 3 [Homo sapiens(human)]
- CDKN2A [cytosol]: symbol S_29; initial 0; levels 0-1. Cyclin-dependent kinase inhibitor 2A [Homo sapiens(human)]
- CRKL [cytosol]: symbol S_30; initial 0; levels 0-1. v-crk avian sarcoma virus CT10 oncogene homolog-like [Homo sapiens (human)]
- uPAR [cytosol]: symbol S_31; initial 0; levels 0-1. Plasminogen activator, urokinase receptor [Homo sapiens (human)]
- ATF2 [cytosol]: symbol S_32; initial 0; levels 0-1. Activating transcription factor 2 [Homo sapiens(human)]
- PAK1 [cytosol]: symbol S_33; initial 0; levels 0-1. P21/cdc42/Rac-1 activated kinase UniProt ID: Q13153 Gene Name: PAK1 Gene ID: 5058
- Akt [cytosol]: symbol S_34; initial 0; levels 0-1. v-akt murine thymoma viral oncogene homolog 1 [Homo sap
- Ca [cytosol]: symbol S_35; initial 0; levels 0-1. Calcium Ion PubChem ID:
- MET [cytosol]: symbol S_36; initial 0; levels 0-1. Met proto-oncogene [Homo sapiens (human)]
- uPA [cytosol]: symbol S_37; initial 0; levels 0-1. Plasminogen activator, urokinase [Homo sapiens(human)]
- SOS [cytosol]: symbol S_38; initial 0; levels 0-1. Son of sevenless homolog 1 (Drosophila) [Homo sapiens (human)] Uniprot ID: Q07889
- CCL20 [cytosol]: symbol S_40; initial 0; levels 0-1. Chemokine (C-C motif) ligand 20 [Homo sapiens (human)]
- Raf [cytosol]: symbol S_42; initial 0; levels 0-1. Zinc fingers and homeoboxes 2 [Homosapiens (human)] Uniprot ID: P04049
- CyclinD [cytosol]: symbol S_43; initial 0; levels 0-1. Cyclin D1 [Homo sapiens
- Mkk6 [cytosol]: symbol S_44; initial 0; levels 0-1. Mitogen-activated protein kinase kinase 6 UniProt ID: P52564